MNXR163227: reaction in the MetaNetX namespace

Reaction: Tetradecanoyl-ACP (MNXM1094278) + UDP-3-O-[(3R)-3-hydroxytetradecanoyl]-alpha-D-glucosamine (MNXM1364403) = UDP-2,3-bis(3-hydroxytetradecanoyl)glucosamine (MNXM727269) + acyl carrier protein
Not balanced or not checked.
Compounds:
- Tetradecanoyl-ACP (MNXM1094278; biggM:tetacp)
- UDP-3-O-[(3R)-3-hydroxytetradecanoyl]-alpha-D-glucosamine (MNXM1364403; chebi:71573), C29H50N3O18P2, charge -1, SMILES CCCCCCCCCCC[C@@H](O)CC(=O)O[C@@H]1[C@@H]([NH3+])[C@@H](OP(=O)([O-])OP(=O)([O-])OC[C@H]2O[C@@H](N3C=CC(=O)NC3=O)[C@H](O)[C@@H]2O)O[C@H](CO)[C@H]1O
- UDP-2,3-bis(3-hydroxytetradecanoyl)glucosamine (MNXM727269; biggM:u23ga), C43H75N3O20P2, charge -2, SMILES CCCCCCCCCCCC(O)CC(=O)NC1C(OP(=O)([O-])OP(=O)([O-])OCC2OC(N3C=CC(=O)NC3=O)C(O)C2O)OC(CO)C(O)C1OC(=O)CC(O)CCCCCCCCCCC
- acyl carrier protein (named as in the source reaction)

The same reaction in each source database:
- BiGG UNGSA2: Acyl carrier protein + H+ + UDP-2,3-bis(3-hydroxytetradecanoyl)glucosamine = UDP-3-O-(3-hydroxytetradecanoyl)-D-glucosamine + Tetradecanoyl-ACP
